SLC23A1 (solute carrier family 23 (nucleobase transporters), member 1)
Signalling relations curated in SPIKE. Organism: Homo sapiens.

- Interacts with: NCK1 [PMID 17474147]; GRB2 [PMID 17474147]; PLCG1 [PMID 17474147]; PIK3R1 [PMID 17474147]